HAP1 (Homo sapiens): relations recorded in Comparative Toxicogenomics Database
This database curates links between chemicals and genes. Its gene-to-gene pairs are inferred by rule, often only because both genes are linked to the same chemical, so the cited papers may not show a direct effect.

HAP1 has its expression controlled by TGFB1 [PMID 30165855].
HAP1 is affected by 17beta-estradiol [PMID 30165855, 31614463]; 2-palmitoylglycerol [PMID 37199045]; N(alpha)-methyl-L-tryptophan [PMID 31054353]; acrylamide [PMID 32763439]; aristolochic acid A [PMID 33212167]; atrazine [PMID 22378314]; benzo[a]pyrene [PMID 27901495]; birabresib [PMID 35486664]; cisplatin [PMID 27392435]; doxorubicin [PMID 30031762]; ethylparaben [PMID 37690743]; folic acid [PMID 21867686]; fulvestrant [PMID 31601247]; paracetamol [PMID 29067470, 33387578]; urethane [PMID 28818685].